S-adenosyl-L-methionine biosynthesis in Ruminiclostridium cellulolyticum (strain ATCC 35319 / DSM 5812 / JCM 6584 / H10) (Clostridium cellulolyticum)

Class: Amino-acid biosynthesis

Sub-pathway: S-adenosyl-L-methionine from L-methionine
Step 1 of 1: S-adenosylmethionine synthase, gene metK (Ccel_0087), UniProt B8I4C1, EC 2.5.1.6
  L-methionine + ATP + H2O = S-adenosyl-L-methionine + phosphate + diphosphate [RHEA:21080]
  Cofactors: Mg(2+), K(+)
  Location: Cytoplasm
  Function: Catalyzes the formation of S-adenosylmethionine (AdoMet) from methionine and ATP. The overall synthetic reaction is composed of two sequential steps, AdoMet formation and the subsequent tripolyphosphate hydrolysis which occurs prior to release of AdoMet from the enzyme.
  Evidence for the pathway: by sequence model
